Ortholog: ent-pimara-9(11),15-diene synthase
KEGG ortholog K22052
EC: 4.2.3.31

## Functional classification
* KEGG Orthology (KO) > Not Included in Pathway or Brite > Unclassified: metabolism > Enzymes with EC numbers
* Enzymes > 4. Lyases > 4.2  Carbon-oxygen lyases > 4.2.3  Acting on phosphates > 4.2.3.31  ent-pimara-9(11),15-diene synthase

## Cross-references
* GO: 0052674

## References
* Ikeda C et al. Functional analysis of eubacterial ent-copalyl diphosphate synthase and pimara-9(11),15-diene synthase with unique primary sequences. J Biochem 141:37-45 (2007) doi:10.1093/jb/mvm004
